Reaction catalysed:
- L-lysyl-[lipoyl-carrier protein] + (R)-lipoate + ATP = N(6)-[(R)-lipoyl]-L-lysyl-[lipoyl-carrier protein] + AMP + diphosphate + H(+)
Rhea reactions: L-lysyl-[lipoyl-carrier protein] + (R)-lipoate + ATP = N(6)-[(R)-lipoyl]-L-lysyl-[lipoyl-carrier protein] + AMP + diphosphate + H(+) (RHEA:49288)
Pathways recorded on its proteins:
- Protein modification; protein lipoylation via exogenous pathway; protein N(6)-(lipoyl)lysine from lipoate (162)

Swiss-Prot proteins (81 in 79 organisms):
- Aeromonas hydrophila subsp. hydrophila (strain ATCC 7966 / DSM 30187 / BCRC 13018 / CCUG 14551 / JCM 1027 / KCTC 2358 / NCIMB 9240 / NCTC 8049): lplA (A0KMH0)
- Aeromonas salmonicida (strain A449): lplA (A4SQ09)
- Aeropyrum pernix (strain ATCC 700893 / DSM 11879 / JCM 9820 / NBRC 100138 / K1): lplA (Q9Y9E6)
- Bacillus subtilis (strain 168): lplJ (O07608)
- Bdellovibrio bacteriovorus (strain ATCC 15356 / DSM 50701 / NCIMB 9529 / HD100): lplA (P60809)
- Blochmanniella floridana: lplA (Q7VR65)
- Blochmanniella pennsylvanica (strain BPEN): lplA (Q492U9)
- Citrobacter koseri (strain ATCC BAA-895 / CDC 4225-83 / SGSC4696): lplA (A8ALX2)
- Cronobacter sakazakii (strain ATCC BAA-894) (Enterobacter sakazakii): lplA (A7MIG6)
- Enterobacter sp. (strain 638): lplA (A4W6A2)
- Escherichia coli (strain 55989 / EAEC): lplA (B7LEN2)
- Escherichia coli (strain ATCC 8739 / DSM 1576 / NBRC 3972 / NCIMB 8545 / WDCM 00012 / Crooks): lplA (B1IS33)
- Escherichia coli (strain K12 / DH10B): lplA (B1XFJ6)
- Escherichia coli (strain K12 / MC4100 / BW2952): lplA (C4ZT68)
- Escherichia coli (strain K12): lplA (P32099)
- Escherichia coli (strain SE11): lplA (B6I6N3)
- Escherichia coli (strain SMS-3-5 / SECEC): lplA (B1LEJ1)
- Escherichia coli (strain UTI89 / UPEC): lplA (Q1R257)
- Escherichia coli O127:H6 (strain E2348/69 / EPEC): lplA (B7UR14)
- Escherichia coli O139:H28 (strain E24377A / ETEC): lplA (A7ZVS8)
- Escherichia coli O157:H7: lplA (P60776)
- Escherichia coli O17:K52:H18 (strain UMN026 / ExPEC): lplA (B7NH54)
- Escherichia coli O1:K1 / APEC: lplA (A1AJV3)
- Escherichia coli O45:K1 (strain S88 / ExPEC): lplA (B7MNJ3)
- Escherichia coli O6:H1 (strain CFT073 / ATCC 700928 / UPEC): lplA (Q8FA49)
- Escherichia coli O6:K15:H31 (strain 536 / UPEC): lplA (Q0T8S7)
- Escherichia coli O7:K1 (strain IAI39 / ExPEC): lplA (B7NW66)
- Escherichia coli O8 (strain IAI1): lplA (B7LXU8)
- Escherichia coli O81 (strain ED1a): lplA (B7MTD2)
- Escherichia coli O9:H4 (strain HS): lplA (A8A8B4)
- Escherichia fergusonii (strain ATCC 35469 / DSM 13698 / CCUG 18766 / IAM 14443 / JCM 21226 / LMG 7866 / NBRC 102419 / NCTC 12128 / CDC 0568-73): lplA (B7LNS6)
- Klebsiella pneumoniae subsp. pneumoniae (strain ATCC 700721 / MGH 78578): lplA (A6TI00)
- Klebsiella variicola (strain 342) (Klebsiella pneumoniae): lplA (B5Y273)
- Mycoplasmoides genitalium (strain ATCC 33530 / DSM 19775 / NCTC 10195 / G37) (Mycoplasma genitalium): lplA (P47512)
- Mycoplasmoides pneumoniae (strain ATCC 29342 / M129 / Subtype 1) (Mycoplasma pneumoniae): lplA (P75394)
- Pectobacterium carotovorum subsp. carotovorum (strain PC1): lplA (C6DKP5)
- Plasmodium falciparum (isolate 3D7): LipL1 (Q8IEG9)
- Psychrobacter cryohalolentis (strain ATCC BAA-1226 / DSM 17306 / VKM B-2378 / K5): lplA (Q1QEC2)
- Saccharomyces cerevisiae (strain ATCC 204508 / S288c) (Baker's yeast): AIM22 (P47051)
- Saccharomyces cerevisiae (strain AWRI1631) (Baker's yeast): AIM22 (B5VLD2)
- Saccharomyces cerevisiae (strain RM11-1a) (Baker's yeast): AIM22 (B3LQ66)
- Saccharomyces cerevisiae (strain YJM789) (Baker's yeast): AIM22 (A6ZPT1)
- Salmonella agona (strain SL483): lplA (B5F534)
- Salmonella arizonae (strain ATCC BAA-731 / CDC346-86 / RSK2980): lplA (A9MRA3)
- Salmonella choleraesuis (strain SC-B67): lplA (Q57G36)
- Salmonella dublin (strain CT_02021853): lplA (B5FTD0)
- Salmonella enteritidis PT4 (strain P125109): lplA (B5R2K1)
- Salmonella gallinarum (strain 287/91 / NCTC 13346): lplA (B5R9V4)
- Salmonella heidelberg (strain SL476): lplA (B4TH09)
- Salmonella newport (strain SL254): lplA (B4T4I0)
- Salmonella paratyphi A (strain AKU_12601): lplA (B5BAK2)
- Salmonella paratyphi A (strain ATCC 9150 / SARB42): lplA (Q5PK29)
- Salmonella paratyphi B (strain ATCC BAA-1250 / SPB7): lplA (A9N7E6)
- Salmonella paratyphi C (strain RKS4594): lplA (C0Q7M8)
- Salmonella schwarzengrund (strain CVM19633): lplA (B4TU46)
- Salmonella typhi: lplA (Q8Z0U0)
- Salmonella typhimurium (strain LT2 / SGSC1412 / ATCC 700720): lplA (Q8ZJV1)
- Schizosaccharomyces pombe (strain 972 / ATCC 24843) (Fission yeast): aim22 (O13629)
- Serratia proteamaculans (strain 568): lplA (A8GDS3)
- Shigella boydii serotype 18 (strain CDC 3083-94 / BS512): lplA (B2TZR8)
- Shigella boydii serotype 4 (strain Sb227): lplA (Q31SV2)
- Shigella dysenteriae serotype 1 (strain Sd197): lplA (Q327K9)
- Shigella sonnei (strain Ss046): lplA (Q3YU08)
- Staphylococcus aureus (strain Mu50 / ATCC 700699): SAV1028 (A0A0H3JR16), SAV0327 (A0A0H3JX98)
- Streptococcus pyogenes serotype M5 (strain Manfredo): lplA (P0DN72)
- Thermoplasma acidophilum (strain ATCC 25905 / DSM 1728 / JCM 9062 / NBRC 15155 / AMRC-C165): lplB (Q9HKT2), lplA (Q9HKT1)
- Vibrio cholerae serotype O1 (strain ATCC 39315 / El Tor Inaba N16961): lplA (Q9KS71)
- Vibrio cholerae serotype O1 (strain ATCC 39541 / Classical Ogawa 395 / O395): lplA (A5F8E4)
- Vibrio cholerae serotype O1 (strain M66-2): lplA (C3LM83)
- Yersinia enterocolitica serotype O:8 / biotype 1B (strain NCTC 13174 / 8081): lplA (A1JPK8)
- Yersinia pestis: lplA (Q8ZDY2)
- Yersinia pestis (strain Pestoides F): lplA (A4TIN0)
- Yersinia pestis bv. Antiqua (strain Angola): lplA (A9R087)
- Yersinia pestis bv. Antiqua (strain Antiqua): lplA (Q1C748)
- Yersinia pestis bv. Antiqua (strain Nepal516): lplA (Q1CII3)
- Yersinia pseudotuberculosis serotype I (strain IP32953): lplA (Q66A10)
- Yersinia pseudotuberculosis serotype IB (strain PB1/+): lplA (B2K5K7)
- Yersinia pseudotuberculosis serotype O:1b (strain IP 31758): lplA (A7FHI0)
- Yersinia pseudotuberculosis serotype O:3 (strain YPIII): lplA (B1JJ36)

This is EC 6.3.1.20, lipoate--protein ligase.
Other names: lipoate protein ligase; lipoate-protein ligase A; LPL
Class: Ligases (EC 6.-.-.-) > Forming carbon-nitrogen bonds (EC 6.3.-.-) > Acid--ammonia (or amine) ligases (amide synthases) (EC 6.3.1.-)
Comments:
- This enzyme participates in lipoate salvage, and is responsible for lipoylation in the presence of exogenous lipoic acid.
- The enzyme attaches lipoic acid to the lipoyl domains of certain key enzymes involved in oxidative metabolism, including pyruvate dehydrogenase (E2 domain), 2-oxoglutarate dehydrogenase (E2 domain), the branched-chain 2-oxoacid dehydrogenases and the glycine cleavage system (H protein).
- Lipoylation is essential for the function of these enzymes.
- The enzyme can also use octanoate instead of lipoate.
- Formerly EC 2.7.7.63.
